Reaction: H2O + dGTP <-> dGMP + Diphosphate (SABIO-RK)

Arabidopsis thaliana: In phosphorous-containing anhydrides (EC 3.6.1), NUDT1 (Q9CA40). Source: A nudix enzyme removes pyrophosphate from dihydroneopterin triphosphate in the folate synthesis pathway of bacteria and plants (PMID 15611104).
  - H2O + dGTP => Diphosphate + dGMP; cofactor Mg2+; rate law Michaelis-Menten; recombinant; pH 8, 30 °C; concentration(Mg2+) 0.001 M, specific enz. activity 1.158e-05 mol s^-1 g^-1, kcat 0.3 s^-1, kcat/Km(dGTP) 3600 M^-1 s^-1, Km(dGTP) 8.1e-05 ± 3e-06 M, Vmax 1.7e-05 ± 3.333e-07 mol s^-1 g^-1
Arabidopsis thaliana: 8-oxo-dGTP diphosphatase (EC 3.6.1.55), NUDT1 (Q9CA40). Source: Comprehensive analysis of cytosolic Nudix hydrolases in Arabidopsis thaliana (PMID 15878881).
  - H2O + dGTP => Diphosphate + dGMP; cofactor Mg2+; recombinant; pH 8, 37 °C; kcat 0.83 s^-1, Km(dGTP) 5.83e-05 ± 2.5e-06 M, concentration(unknown compound) 0.0033 to 0.0167 mg/ml, concentration(Mg2+) 0.005 M, Vmax 4.5e-05 ± 3.333e-06 mol s^-1 g^-1, kcat/Km(dGTP) 1.4e+04 M^-1 s^-1, concentration(dGTP) 5e-06 to 0.0003 M
Escherichia coli: 8-oxo-dGTP diphosphatase (EC 3.6.1.55), mutT (P08337). Source: Multiple enzyme activities of Escherichia coli MutT protein for sanitization of DNA and RNA precursor pools (PMID 15850400).
  - H2O + dGTP => Diphosphate + dGMP; cofactor Mg2+; rate law Michaelis-Menten; recombinant; pH 8, 30 °C; Km(dGTP) 0.0011 M, concentration(dGTP) 0.0001 to 0.005 M, concentration(Mg2+) 0.008 M, Vmax/Km(dGTP) 0.6833 l g^-1 s^-1, Vmax 0.0007333 mol s^-1 g^-1
Homo sapiens: 2-hydroxy-dATP diphosphatase (EC 3.6.1.56), NUDT1 (P36639). Source: The oxidized forms of dATP are substrates for the human MutT homologue, the hMTH1 protein (PMID 10373420).
  - dGTP + H2O => dGMP + Diphosphate; rate law Michaelis-Menten; recombinant; pH 8, 30 °C; kcat 15.7 s^-1, concentration(dGTP) 5e-05 to 0.002 M, Km(dGTP) 0.000258 M, concentration(unknown compound) 1e-09 M, kcat/Km(dGTP) 6e+04 M^-1 s^-1
Homo sapiens: nucleoside-triphosphate diphosphatase (EC 3.6.1.9), NUDT1 (P36639). Source: Crystal structure, biochemical and cellular activities demonstrate separate functions of MTH1 and MTH2 (PMID 26238318).
  - H2O + dGTP => dGMP + Diphosphate; rate law Michaelis-Menten; recombinant; pH 7.5, 22 °C; concentration(dGTP) 0 to 0.0004 M, Km(dGTP) 0.00011 ± 3.5e-05 M, kcat 2 ± 0.3 s^-1, kcat/Km(dGTP) 1.91e+04 ± 8500 M^-1 s^-1, concentration(unknown compound) 2e-09 M
Homo sapiens: nucleoside-triphosphate diphosphatase (EC 3.6.1.9), NUDT15 (Q9NV35). Source: Crystal structure, biochemical and cellular activities demonstrate separate functions of MTH1 and MTH2 (PMID 26238318).
  - dGTP + H2O => dGMP + Diphosphate; rate law Michaelis-Menten; recombinant; pH 7.5, 22 °C; Km(dGTP) 4.2e-05 ± 5e-06 M, concentration(unknown compound) 8e-09 M, kcat/Km(dGTP) 3.24e+04 ± 900 M^-1 s^-1, concentration(dGTP) 0 to 0.0004 M, kcat 1.4 ± 0.1 s^-1
Leishmania major: dUTP diphosphatase (EC 3.6.1.23), O15826. Source: Kinetic properties and inhibition of the dimeric dUTPase-dUDPase from Leishmania major (PMID 11420444).
  - dGTP + H2O => dGMP + Diphosphate; rate law Michaelis-Menten; pH 8, 25 °C; kcat 6.4 s^-1, concentration(unknown compound) 3e-07 M, concentration(dGTP) 5e-07 to 0.0005 M, Km(dGTP) 0.002 M, kcat/Km(dGTP) 6400 M^-1 s^-1
Methanocaldococcus jannaschii: nucleoside-triphosphate diphosphatase (EC 3.6.1.9), MJ0226 (Q57679). Source: Structure-based identification of a novel NTPase from Methanococcus jannaschii (PMID 10404228).
  - H2O + dGTP => dGMP + Diphosphate; recombinant; pH 7.6, 80 °C; kcat 96.64 s^-1, concentration(unknown compound) 0.0001558 M, kcat/Km(dGTP) 8.552e+04 M^-1 s^-1, Km(dGTP) 0.00113 M
Mus musculus: nucleoside-triphosphate diphosphatase (EC 3.6.1.9), Nudt15 (Q8BG93). Source: Mouse MTH2 protein which prevents mutations caused by 8-oxoguanine nucleotides (PMID 12767940).
  - H2O + dGTP => dGMP + Diphosphate; cofactor Mg2+; rate law Michaelis-Menten; recombinant; pH 8, 30 °C; Km(dGTP) 7.5e-05 M, concentration(Mg2+) 0.008 M, concentration(dGTP) 1e-05 to 0.0004 M
Mycobacterium smegmatis: ATP diphosphatase (EC 3.6.1.8).
  - H2O + dGTP => Diphosphate + dGMP; rate law Michaelis-Menten; recombinant; pH 9.6, 37 °C; kcat/Km(dGTP) 1817 M^-1 s^-1, concentration(Mg2+) 0.005 M, kcat 1.7 ± 0.1167 s^-1, Km(dGTP) 0.0009 ± 0.0001 M, concentration(dGTP) 0.0001 to 0.002 M, concentration(unknown compound) 0.05 mg/ml, Vmax 4.667e-05 ± 3.333e-06 mol s^-1 g^-1
Mycobacterium tuberculosis: ATP diphosphatase (EC 3.6.1.8).
  - H2O + dGTP => Diphosphate + dGMP; rate law Michaelis-Menten; recombinant; pH 9.6, 37 °C; concentration(Mg2+) 0.005 M, kcat 0.8633 ± 0.035 s^-1, kcat/Km(dGTP) 2167 M^-1 s^-1, concentration(dGTP) 0.0001 to 0.002 M, Km(dGTP) 0.0004 ± 0.0001 M, concentration(unknown compound) 0.05 mg/ml, Vmax 2.333e-05 ± 1.667e-06 mol s^-1 g^-1